TLL1 (tolloid-like 1)
Signalling relations curated in SPIKE. Organism: Homo sapiens.

Upstream: CREB1 activates (+) TLL1 by transcription regulation. CREB1 TF target genes [Sherman 2010, PMID 20864035]